MNXR205478: reaction in the MetaNetX namespace

Reaction: NADH (MNXM10) + 5 H(+) (MNXM1) + 3-Oxoheptadecanoyl Coenzyme A (MNXM744549) = 3-hydroxyheptadecanoyl-CoA (MNXM1554391) + NAD(+) (MNXM8)
Mass and charge balanced.
Compounds:
- NADH (MNXM10; chebi:57945), C21H27N7O14P2, charge -2, SMILES NC(=O)C1=CN([C@@H]2O[C@H](COP(=O)([O-])OP(=O)([O-])OC[C@H]3O[C@@H](N4C=NC5=C4N=CN=C5N)[C@H](O)[C@@H]3O)[C@@H](O)[C@H]2O)C=CC1
- H(+) (MNXM1; mnx:PROTON), H, charge 1, SMILES [H+]
- 3-Oxoheptadecanoyl Coenzyme A (MNXM744549; biggM:M00875), C38H62N7O18P3S, charge -4, SMILES CCCCCCCCCCCCCCC(=O)CC(=O)SCCNC(=O)CCNC(=O)[C@H](O)C(C)(C)COP(=O)([O-])OP(=O)([O-])OC[C@H]1O[C@@H](N2C=NC3=C(N)N=CN=C32)[C@H](O)[C@@H]1OP(=O)([O-])[O-]
- 3-hydroxyheptadecanoyl-CoA (MNXM1554391; hmdb:HMDB0301295), C38H68N7O18P3S, charge 0, SMILES CCCCCCCCCCCCCCC(O)CC(=O)SCCNC(=O)CCNC(=O)C(O)C(C)(C)COP(=O)(O)OP(=O)(O)OCC1OC(N2C=NC3=C(N)N=CN=C32)C(O)C1OP(=O)(O)O
- NAD(+) (MNXM8; chebi:57540), C21H26N7O14P2, charge -1, SMILES NC(=O)C1=CC=C[N+]([C@@H]2O[C@H](COP(=O)([O-])OP(=O)([O-])OC[C@H]3O[C@@H](N4C=NC5=C4N=CN=C5N)[C@H](O)[C@@H]3O)[C@@H](O)[C@H]2O)=C1

The same reaction in each source database:
- VMH HMR_3180: Nicotinamide adenine dinucleotide + 3-Hydroxyheptadecanoyl Coenzyme A => h + Nicotinamide adenine dinucleotide - reduced + 3-Oxoheptadecanoyl Coenzyme A
